clozapine N-oxide
Rattus norvegicus, Comparative Toxicogenomics Database, MeSH C079149

Clozapine N-oxide results in decreased expression of protein:
- Htr2a (PMID 14751426)
